MGST3 (Homo sapiens): relations recorded in Recon X
The pairs below are inferred automatically from reactions and complexes. Any citations are for those, not for the pair itself.

MGST3 catalyses a step that follows the step catalysed by EPHX1 [PMID 3942774, 9755286]; MGST1 [PMID 8244977, 9380738, 9705753, 9755286, 11160764, 12119004]; MGST2 [PMID 8244977, 9380738, 9705753, 9755286, 11160764, 12119004].
MGST3 catalyses a step that precedes the step catalysed by CYP4F2 [PMID 2377602, 8244977, 9755286, 9799565, 9837935, 9862787 and 2 more]; CYP4F22 [PMID 2377602, 8244977, 9755286, 9799565, 9837935, 9862787 and 2 more]; CYP4F3 [PMID 2377602, 8244977, 9755286, 9799565, 9837935, 9862787 and 2 more]; EPHX1 [PMID 3942774, 9755286]; GGT5 [PMID 6120203, 11160764, 18357468, 18357469, 21447318]; LTC4S [PMID 8244977, 9380738, 9705753, 9755286, 11160764, 12119004]; MGST1 [PMID 8244977, 9380738, 9705753, 9755286, 12119004]; MGST2 [PMID 8244977, 9380738, 9705753, 9755286, 11160764, 12119004].
MGST3 controls consumption of (5Z,9E,14Z)-(8xi,11R,12S)-11,12-epoxy-8-hydroxyicosa-5,9,14-trienoate [PMID 9755286]; 11,12-dihydro-12-oxoleukotriene C4 [PMID 8244977]; 12-dehydro-leukotriene B4(1-) [PMID 8244977]; 17beta-Estradiol-2,3-quinone [PMID 9380738, 9705753]; 17beta-Estradiol-3,4-quinone [PMID 9380738, 12119004]; 2-hydroxyestrone-4-s-glutathione [PMID 9380738]; 4-Hydroxy-17beta-estradiol-2-S-glutathione [PMID 9380738, 12119004]; 9-Deoxy-delta12-PGD2 [PMID 9755286]; S-(9-deoxy-delta9,12-PGD2)-glutathione [PMID 9755286]; S-(PGA1)-glutathione [PMID 9755286]; estra-1(10),4-diene-2,3,17-trione [PMID 9380738, 12119004]; estra-1,5(10)-diene-3,4,17-trione [PMID 9380738, 12119004]; glutathionate(1-) [PMID 3372534, 8244977, 8703034, 8812420, 9278457, 9380738 and 5 more]; leukotriene A4(1-) [PMID 11160764]; prostaglandin A1(1-) [PMID 9755286]; prostaglandin A2 [PMID 9755286]; prostaglandin J2 [PMID 9755286].
MGST3 controls production of (5Z,9E,14Z)-(8xi,11R,12S)-11,12-epoxy-8-hydroxyicosa-5,9,14-trienoate [PMID 9755286]; 11,12-dihydro-12-oxoleukotriene C4 [PMID 8244977]; 12-dehydro-leukotriene B4(1-) [PMID 8244977]; 17beta-Estradiol-2,3-quinone [PMID 9380738, 9705753]; 17beta-Estradiol-3,4-quinone [PMID 9380738, 12119004]; 2-hydroxyestrone-4-s-glutathione [PMID 9380738]; 4-Hydroxy-17beta-estradiol-2-S-glutathione [PMID 9380738, 12119004]; 9-Deoxy-delta12-PGD2 [PMID 9755286]; S-(9-deoxy-delta9,12-PGD2)-glutathione [PMID 9755286]; S-(PGA1)-glutathione [PMID 9755286]; estra-1(10),4-diene-2,3,17-trione [PMID 9380738, 12119004]; estra-1,5(10)-diene-3,4,17-trione [PMID 9380738, 12119004]; glutathionate(1-) [PMID 8244977, 9380738, 9705753, 9755286, 12119004]; leukotriene C4(2-) [PMID 11160764]; prostaglandin A1(1-) [PMID 9755286]; prostaglandin A2 [PMID 9755286]; prostaglandin J2 [PMID 9755286].